ASH2L (ash2 (absent, small, or homeotic)-like (Drosophila))
Signalling relations curated in SPIKE. Organism: Homo sapiens.

Member of: SETD1-COMPASS (complex); MLL3/4-COMPASS (complex); MLL1/2-COMPASS (complex)
Interacts with: DPY30 (Y2H) [PMID 16189514]; CHD8 (IP) [PMID 20085832]; HCFC1 (Y2H) [PMID 12670868, 17145710]; KMT2D (Y2H) [PMID 17145710]; ESR1 (Y2H) [PMID 17145710]; WDR5B (Y2H) [PMID 17145710]; RBBP5 (Y2H) [PMID 17145710]; SMAD9 (IP) [PMID 15231748, 16189514]; SIN3A (Y2H) [PMID 17145710]; HCFC2 (Y2H) [PMID 17145710]; UNC119 (IP) [PMID 16169070]; KMT2A (Y2H) [PMID 16878130, 17145710]; SP1 (Y2H) [PMID 17145710]